Organism: Verminephrobacter eiseniae (strain EF01-2)

Sub-pathway: 1-deoxy-D-xylulose 5-phosphate from D-glyceraldehyde 3-phosphate and pyruvate
Step 1 of 1: 1-deoxy-D-xylulose-5-phosphate synthase, gene dxs (Veis_3283), UniProt A1WN06, EC 2.2.1.7
  D-glyceraldehyde 3-phosphate + pyruvate + H(+) = 1-deoxy-D-xylulose 5-phosphate + CO2 [RHEA:12605]
  Cofactors: Mg(2+), thiamine diphosphate
  Evidence for the pathway: by sequence model

Pathway: 1-deoxy-D-xylulose 5-phosphate biosynthesis (metabolic intermediate biosynthesis) in Verminephrobacter eiseniae (strain EF01-2).
